Typhasterol (cpd14529) in ModelSEED biochemistry

formula C28H48O4, charge 0, mass 448.0; SMILES CC(C)[C@H](C)[C@@H](O)[C@H](O)[C@@H](C)[C@H]1CC[C@H]2[C@@H]3CC(=O)[C@H]4C[C@H](O)CC[C@]4(C)[C@H]3CC[C@]12C; InChIKey SBSXXCCMIWEPEE-SELDZKRUSA-N

Synonyms: (3alpha,5alpha,22R,23R,24S)-3,22,23-trihydroxyergostan-6-one; 2-Deoxycastasterone

KEGG C15793; MetaCyc CPD-719; ChEBI 27173

Formed in:
- O2 + 6-Deoxotyphasterol => H2O + Typhasterol (rxn07290, EC 1.14.-.-)
- Typhasterol [inside] <=> Typhasterol [outside] (rxn33464)
- 2 O2 + 2 Reduced flavoprotein + 6-Deoxotyphasterol <=> 3 H2O + 2 Oxidized flavoprotein + Typhasterol (rxn39812)
- O2 + Reduced flavin + 6-hydroxytyphasterol <=> 2 H2O + H+ + Flavin + Typhasterol (rxn48556)
- O2 + 6-hydroxytyphasterol + reduced [NADPH--hemoprotein reductase] <=> 2 H2O + H+ + Typhasterol + oxidized [NADPH--hemoprotein reductase] (rxn56819)
- 2 O2 + 6-Deoxotyphasterol + 2 reduced [NADPH--hemoprotein reductase] <=> 3 H2O + 2 H+ + Typhasterol + 2 oxidized [NADPH--hemoprotein reductase] (rxn56839)
- 2 O2 + 6-Deoxotyphasterol + 2 Reduced flavin <=> 3 H2O + 2 H+ + 2 Flavin + Typhasterol (rxn58559)
Consumed in:
- Typhasterol => 2 H+ + 3-Dehydroteasterone (rxn07301)
- O2 + AH2 + Typhasterol <=> H2O + A + Castasterone (rxn07302)
- O2 + Reduced flavoprotein + Typhasterol <=> H2O + Oxidized flavoprotein + 7-Oxatyphasterol (rxn14110, EC 1.14.14.-)
- NADPH + O2 + H+ + Typhasterol => H2O + NADP + 7-Oxatyphasterol (rxn21920, EC 1.14.13.-)
- O2 + Typhasterol + Donor-H2 <=> H2O + Castasterone + Acceptor (rxn24256, EC 1.14.-.-)
- O2 + Typhasterol + Reduced flavin <=> H2O + H+ + Flavin + Castasterone (rxn41315)
- Typhasterol + Acceptor <=> 3-Dehydroteasterone + Donor-H2 (rxn43139)
- O2 + Typhasterol + Reduced flavin <=> H2O + H+ + Flavin + 7-Oxatyphasterol (rxn44068)
- O2 + Typhasterol + reduced [NADPH--hemoprotein reductase] <=> H2O + H+ + 7-oxatyphasterol + oxidized [NADPH--hemoprotein reductase] (rxn56835)